bisphenol A (part 38 of 39)
Homo sapiens, Comparative Toxicogenomics Database, MeSH C006780

- naringenin inhibits the reaction [bisphenol A results in increased positive regulation of cytolysis], in HT29 Cells (PMID 36235125)
- bisphenol A results in increased positive regulation of cytosolic calcium ion concentration, in Kidney Tubules, Proximal, Epithelial Cells, Cell Line (PMID 29214717)
- bisphenol A results in increased positive regulation of cytosolic calcium ion concentration, in HCT116 Cells (PMID 30036487)
- bisphenol A results in increased positive regulation of cytosolic calcium ion concentration, in Hepatocytes, Cell Line, Tumor (PMID 29960846)
- bisphenol A results in increased positive regulation of cytosolic calcium ion concentration, in Endometrium, Cell Line, Tumor (PMID 30022450)
- Egtazic Acid inhibits the reaction [bisphenol A results in increased positive regulation of cytosolic calcium ion concentration], in Endometrium, Cell Line, Tumor (PMID 30022450)
- bisphenol A results in increased positive regulation of epidermal growth factor-activated receptor activity, in Endometrium, Cell Line, Tumor (PMID 30022450)
- 3,3'-diindolylmethane inhibits the reaction [bisphenol A results in increased positive regulation of epithelial to mesenchymal transition], in MCF-7 Cells, Heterografts (PMID 28844962)
- bisphenol A results in increased positive regulation of epithelial to mesenchymal transition, in Endometrium, Epithelial Cells, Cell Line, Tumor (PMID 26546977)
- bisphenol A results in increased positive regulation of epithelial to mesenchymal transition, in MCF-7 Cells, Heterografts (PMID 28844962)
- bisphenol A results in increased positive regulation of epithelial to mesenchymal transition, in Ovary, Cell Line, Tumor (PMID 29718440)
- bisphenol A results in increased positive regulation of epithelial to mesenchymal transition, in MCF-7 Cells (PMID 35597549)
- bisphenol A results in increased positive regulation of epithelial to mesenchymal transition, in HCT116 Cells (PMID 39809339)
- Ceramides promotes the reaction [bisphenol A results in increased positive regulation of epithelial to mesenchymal transition], in HCT116 Cells (PMID 39809339)
- Fulvestrant inhibits the reaction [bisphenol A results in increased positive regulation of epithelial to mesenchymal transition], in MCF-7 Cells (PMID 28844962)
- plerixafor inhibits the reaction [bisphenol A results in increased positive regulation of epithelial to mesenchymal transition], in MCF-7 Cells (PMID 28844962)
- bisphenol A results in increased positive regulation of ERK1 and ERK2 cascade, in Mammary Glands, Human, Epithelial Cells, Cell Line, Tumor (PMID 26363202)
- bisphenol A results in increased positive regulation of ERK1 and ERK2 cascade, in Endometrium, Cell Line, Tumor (PMID 30022450)
- bisphenol A results in increased positive regulation of establishment of endothelial barrier, in Endothelial Cells, Hybrid Cells (PMID 32559890)
- bisphenol A results in decreased positive regulation of establishment of Sertoli cell barrier, in Sertoli Cells, Cells, Cultured (PMID 26922907)
- bisphenol A inhibits the reaction [CGB1 protein results in increased positive regulation of estradiol secretion], in Ovary, Oocytes, Granulosa Cells (PMID 37084542)
- bisphenol A results in increased positive regulation of estradiol secretion, in Adrenal Glands, Adrenal Cortex, Cell Line, Tumor (PMID 38966215)
- [FLG gene mutant form affects the susceptibility to bisphenol A] which results in increased positive regulation of estradiol secretion, in Serum (PMID 30245359)
- [Gonadotropins, Equine co-treated with Chorionic Gonadotropin co-treated with bisphenol A] results in increased positive regulation of estradiol secretion, in Serum (PMID 28648634)
- bisphenol A results in decreased positive regulation of estrogen biosynthetic process, in Granulosa Cells, Cells, Cultured (PMID 27112698)
- [bisphenol A results in decreased positive regulation of estrogen biosynthetic process] which results in decreased chemical synthesis of Estradiol, in Granulosa Cells, Cells, Cultured (PMID 27112698)
- bisphenol A results in increased positive regulation of ferroptosis, in Placenta, Chorionic Villi, Extravillous Trophoblasts, Cell Line (PMID 38103660)
- bisphenol A results in increased positive regulation of filopodium assembly, in Uterus, Cervix Uteri, Cell Line, Tumor (PMID 38555994)
- bisphenol A results in decreased positive regulation of glutathione peroxidase activity, in Erythrocytes (PMID 28259788)
- bisphenol A results in increased positive regulation of gonadotropin secretion, in Trophoblasts, Cell Line (PMID 31278978)
- bisphenol A results in increased positive regulation of gonadotropin secretion, in Placenta (PMID 35220427)
- bisphenol A results in increased positive regulation of heterotypic cell-cell adhesion, in Ovary, Cell Line, Tumor (PMID 33683587)
- bisphenol A results in increased positive regulation of heterotypic cell-cell adhesion, in Human Umbilical Vein Endothelial Cells (PMID 33683587)
- bisphenol A results in increased positive regulation of histone acetylation, in MCF-7 Cells (PMID 27182052)
- bisphenol A results in increased positive regulation of histone H3-K9 acetylation, in PC-3 Cells (PMID 31610501)
- bisphenol A promotes the reaction [TG protein results in increased positive regulation of humoral immune response mediated by circulating immunoglobulin], in Serum (PMID 27869686)
- bisphenol A promotes the reaction [TPO protein results in increased positive regulation of humoral immune response mediated by circulating immunoglobulin], in Serum (PMID 27869686)
- bisphenol A results in increased positive regulation of I-kappaB kinase/NF-kappaB signaling, in Hepatocytes, Cell Line (PMID 29793316)
- Curcumin inhibits the reaction [bisphenol A results in increased positive regulation of I-kappaB kinase/NF-kappaB signaling], in Hepatocytes, Cell Line (PMID 29793316)
- 1-Methyl-4-phenylpyridinium inhibits the reaction [bisphenol A results in increased positive regulation of intracellular estrogen receptor signaling pathway], in Endometrium (PMID 34831106)
- bisphenol A metabolite results in increased positive regulation of intracellular estrogen receptor signaling pathway, in MCF-7 Cells (PMID 25371027)
- bisphenol A results in increased positive regulation of intracellular estrogen receptor signaling pathway, in MCF-7 Cells (PMID 25371027)
- bisphenol A results in increased positive regulation of intracellular estrogen receptor signaling pathway, in Ovary, Cell Line, Tumor (PMID 26139245)
- bisphenol A results in increased positive regulation of intracellular estrogen receptor signaling pathway, in Mammary Glands, Human, Cell Line, Tumor (PMID 27473340, 28711546, 29330934)
- bisphenol A results in increased positive regulation of intracellular estrogen receptor signaling pathway, in Neural Stem Cells, Cell Line, Tumor (PMID 27366082)
- bisphenol A results in increased positive regulation of intracellular estrogen receptor signaling pathway, in Hep G2 Cells (PMID 31388671)
- bisphenol A results in increased positive regulation of intracellular estrogen receptor signaling pathway, in Endometrium (PMID 34831106)
- ESR1 protein promotes the reaction [bisphenol A results in increased positive regulation of intracellular estrogen receptor signaling pathway], in Neural Stem Cells, Cell Line, Tumor (PMID 27366082)
- ESR1 protein promotes the reaction [bisphenol A results in increased positive regulation of intracellular estrogen receptor signaling pathway], in Mammary Glands, Human, Cell Line, Tumor (PMID 27366082)
- Fulvestrant inhibits the reaction [bisphenol A results in increased positive regulation of intracellular estrogen receptor signaling pathway], in Neural Stem Cells, Cell Line, Tumor (PMID 27366082)
- Fulvestrant inhibits the reaction [bisphenol A results in increased positive regulation of intracellular estrogen receptor signaling pathway], in Hep G2 Cells (PMID 31388671)
- Fulvestrant inhibits the reaction [bisphenol A results in increased positive regulation of intracellular estrogen receptor signaling pathway], in Endometrium (PMID 34831106)
- Melatonin inhibits the reaction [bisphenol A results in increased positive regulation of intracellular estrogen receptor signaling pathway], in Mammary Glands, Human, Cell Line, Tumor (PMID 29330934)
- bisphenol A results in increased positive regulation of lipid catabolic process, in Placenta, Chorionic Villi, Extravillous Trophoblasts, Cell Line (PMID 38103660)
- Chloroquine inhibits the reaction [bisphenol A results in increased positive regulation of lipid catabolic process], in Placenta, Chorionic Villi, Extravillous Trophoblasts, Cell Line (PMID 38103660)
- Deferoxamine inhibits the reaction [bisphenol A results in increased positive regulation of lipid catabolic process], in Placenta, Chorionic Villi, Extravillous Trophoblasts, Cell Line (PMID 38103660)
- ferrostatin-1 inhibits the reaction [bisphenol A results in increased positive regulation of lipid catabolic process], in Placenta, Chorionic Villi, Extravillous Trophoblasts, Cell Line (PMID 38103660)
- NCOA4 protein promotes the reaction [bisphenol A results in increased positive regulation of lipid catabolic process], in Placenta, Chorionic Villi, Extravillous Trophoblasts, Cell Line (PMID 38103660)
- YAP1 protein inhibits the reaction [bisphenol A results in increased positive regulation of lipid catabolic process], in Placenta, Chorionic Villi, Extravillous Trophoblasts, Cell Line (PMID 38103660)
- bisphenol A results in increased positive regulation of lipid storage, in Hepatocytes, Cell Line, Tumor (PMID 32353385)
- bisphenol A results in increased positive regulation of macrophage activation, in Intestine, Large, Cell Line, Tumor (PMID 38828452)
- bisphenol A analog results in increased positive regulation of microtubule polymerization, in Prostate, Cell Line, Tumor (PMID 27998958)
- bisphenol A results in increased positive regulation of microtubule polymerization, in Prostate, Cell Line, Tumor (PMID 27998958)
- bisphenol A results in increased positive regulation of mitochondrial depolarization, in Kidney Tubules, Proximal, Epithelial Cells, Cell Line (PMID 29214717)
- bisphenol A results in increased positive regulation of mitochondrial depolarization, in HCT116 Cells (PMID 30036487)
- Acetylcysteine inhibits the reaction [bisphenol A results in increased positive regulation of mitotic cell cycle], in Precursor Cells, B-Lymphoid, Cell Line, Tumor (PMID 32023790)
- bisphenol A analog results in increased positive regulation of mitotic cell cycle, in HEK293 Cells (PMID 32387340)
- bisphenol A analog results in increased positive regulation of mitotic cell cycle, in MCF-7 Cells (PMID 32387340)
- bisphenol A inhibits the reaction [Lipopolysaccharides results in increased positive regulation of mitotic cell cycle], in Precursor Cells, B-Lymphoid, Cell Line, Tumor (PMID 32023790)
- bisphenol A results in increased positive regulation of mitotic cell cycle, in MCF-7 Cells (PMID 35307500)
- Acetylcysteine inhibits the reaction [[Selenium deficiency co-treated with bisphenol A] results in increased positive regulation of necroptotic process], in Pulmonary Artery, Endothelial Cells, Cell Line (PMID 37422542)
- bisphenol A promotes the reaction [RIPK1 protein results in increased positive regulation of necroptotic process], in Neural Stem Cells, Cell Line, Tumor (PMID 30238673)
- bisphenol A results in increased positive regulation of necroptotic process, in Neural Stem Cells, Cell Line, Tumor (PMID 30238673)
- necrostatin-1 inhibits the reaction [bisphenol A results in increased positive regulation of necroptotic process], in Neural Stem Cells, Cell Line, Tumor (PMID 30238673)
- necrostatin-1 inhibits the reaction [[Selenium deficiency co-treated with bisphenol A] results in increased positive regulation of necroptotic process], in Pulmonary Artery, Endothelial Cells, Cell Line (PMID 37422542)
- [Selenium deficiency co-treated with bisphenol A] results in increased positive regulation of necroptotic process, in Pulmonary Artery, Endothelial Cells, Cell Line (PMID 37422542)
- bisphenol A results in decreased positive regulation of neuron projection development, in Neural Stem Cells, Cell Line (PMID 27903287)
- bisphenol A inhibits the reaction [N-Formylmethionine Leucyl-Phenylalanine results in increased positive regulation of neutrophil chemotaxis], in Neutrophils, Cells, Cultured (PMID 30088793)
- [bisphenol A results in increased activity of ESR2 protein] which results in increased positive regulation of NF-kappaB transcription factor activity, in Lung, Cell Line, Tumor (PMID 27522653)
- bisphenol A results in increased positive regulation of NIK/NF-kappaB signaling, in Lung, Cell Line, Tumor (PMID 27522653)
- [bisphenol A results in increased positive regulation of NIK/NF-kappaB signaling] which affects the localization of RELA protein, in Lung, Cell Line, Tumor (PMID 27522653)
- [bisphenol A results in increased positive regulation of NIK/NF-kappaB signaling] which results in decreased activity of NR3C1 protein, in Lung, Cell Line, Tumor (PMID 27522653)
- 4-(6-bromo-1,3-benzodioxol-5-yl)-3a,4,5,9b-3H-cyclopenta(c)quinoline inhibits the reaction [bisphenol A results in increased positive regulation of nitric oxide biosynthetic process], in Endothelial Cells, Hybrid Cells (PMID 32559890)
- bisphenol A results in increased positive regulation of nitric oxide biosynthetic process, in Neural Stem Cells, Cell Line, Tumor (PMID 30238673)
- bisphenol A results in increased positive regulation of nitric oxide biosynthetic process, in Hepatocytes, Cell Line, Tumor (PMID 29960846)
- bisphenol A results in increased positive regulation of nitric oxide biosynthetic process, in Endothelial Cells, Hybrid Cells (PMID 32559890)
- bisphenol A results in increased positive regulation of nitric oxide biosynthetic process, in Human Umbilical Vein Endothelial Cells (PMID 38369087)
- Fulvestrant inhibits the reaction [bisphenol A results in increased positive regulation of nitric oxide biosynthetic process], in Endothelial Cells, Hybrid Cells (PMID 32559890)
- NG-Nitroarginine Methyl Ester inhibits the reaction [bisphenol A results in increased positive regulation of nitric oxide biosynthetic process], in Endothelial Cells, Hybrid Cells (PMID 32559890)
- Wortmannin inhibits the reaction [bisphenol A results in increased positive regulation of nitric oxide biosynthetic process], in Endothelial Cells, Hybrid Cells (PMID 32559890)
- bisphenol A results in increased positive regulation of oxidative stress-induced cell death, in Liver (PMID 35622622)
- bisphenol A results in increased positive regulation of p38MAPK cascade, in Hepatocytes, Cell Line (PMID 29793316)
- Curcumin inhibits the reaction [bisphenol A results in increased positive regulation of p38MAPK cascade], in Hepatocytes, Cell Line (PMID 29793316)
- bisphenol A results in decreased positive regulation of progesterone biosynthetic process, in Granulosa Cells, Cells, Cultured (PMID 27112698)
- [bisphenol A co-treated with CGB1 protein] results in increased positive regulation of progesterone secretion, in Ovary, Oocytes, Granulosa Cells (PMID 37084542)
- bisphenol A inhibits the reaction [CGB1 protein results in increased positive regulation of progesterone secretion], in Ovary, Oocytes, Granulosa Cells (PMID 37084542)
- bisphenol A results in increased positive regulation of protein import into nucleus, in Kidney Tubules, Proximal, Epithelial Cells, Cell Line (PMID 29214717)
- bisphenol A results in increased positive regulation of protein import into nucleus, in Endometrium, Cell Line, Tumor (PMID 30022450)
- bisphenol A results in increased positive regulation of protein import into nucleus, in Adrenal Cortex, Cell Line, Tumor (PMID 29307715)
- [bisphenol A results in increased positive regulation of protein import into nucleus] which affects the localization of ESR2 protein, in Adrenal Cortex, Cell Line, Tumor (PMID 29307715)
- [bisphenol A results in increased positive regulation of protein import into nucleus] which affects the localization of ESRRG protein, in Endometrium, Cell Line, Tumor (PMID 30022450)
- [bisphenol A results in increased positive regulation of protein import into nucleus] which affects the localization of NFE2L2 protein, in Kidney Tubules, Proximal, Epithelial Cells, Cell Line (PMID 29214717)
- bisphenol A results in increased positive regulation of protein localization to nucleus, in Fetus, Lung, Fibroblasts, Cells, Cultured (PMID 27745655)
- [bisphenol A results in increased positive regulation of protein localization to nucleus] which affects the localization of GPER1 protein, in Fetus, Lung, Fibroblasts, Cells, Cultured (PMID 27745655)
- bisphenol A results in increased positive regulation of pyroptosis, in Brain (PMID 35439536)
- 4-(2-phenyl-5,7-bis(trifluoromethyl)pyrazolo(1,5-a)pyrimidin-3-yl)phenol inhibits the reaction [bisphenol A results in increased positive regulation of reactive oxygen species biosynthetic process], in Neutrophils, Cells, Cultured (PMID 30088793)
- 4-(6-bromo-1,3-benzodioxol-5-yl)-3a,4,5,9b-3H-cyclopenta(c)quinoline inhibits the reaction [bisphenol A results in increased positive regulation of reactive oxygen species biosynthetic process], in Granulosa Cells (PMID 33039870)
- Acetylcysteine inhibits the reaction [bisphenol A results in increased positive regulation of reactive oxygen species biosynthetic process], in Liver (PMID 35622622)
- Acetylcysteine inhibits the reaction [bisphenol A results in increased positive regulation of reactive oxygen species biosynthetic process], in Placenta, Cell Line (PMID 37944787)
- Acetylcysteine inhibits the reaction [[bisphenol A results in increased positive regulation of reactive oxygen species biosynthetic process] which results in increased abundance of Malondialdehyde], in Placenta, Cell Line (PMID 37944787)
- bisphenol A results in increased positive regulation of reactive oxygen species biosynthetic process, in Mammary Glands, Human, Epithelial Cells, Cell Line (PMID 25933419)
- bisphenol A results in increased positive regulation of reactive oxygen species biosynthetic process, in Erythrocytes (PMID 28259788)
- bisphenol A results in increased positive regulation of reactive oxygen species biosynthetic process, in HCT116 Cells (PMID 30036487)
- bisphenol A results in increased positive regulation of reactive oxygen species biosynthetic process, in Neutrophils, Cells, Cultured (PMID 30088793)
- bisphenol A results in increased positive regulation of reactive oxygen species biosynthetic process, in Liver (PMID 35622622)
- bisphenol A results in increased positive regulation of reactive oxygen species biosynthetic process, in Granulosa Cells, Cell Line, Tumor (PMID 34174261)
- bisphenol A results in increased positive regulation of reactive oxygen species biosynthetic process, in Granulosa Cells (PMID 33039870)
- bisphenol A results in increased positive regulation of reactive oxygen species biosynthetic process, in Brain (PMID 35439536)
- bisphenol A results in increased positive regulation of reactive oxygen species biosynthetic process, in MCF-7 Cells (PMID 32040846)
- bisphenol A results in increased positive regulation of reactive oxygen species biosynthetic process, in Precursor Cells, B-Lymphoid, Cell Line, Tumor (PMID 32023790)
- bisphenol A results in increased positive regulation of reactive oxygen species biosynthetic process, in Bone Marrow, Epithelial Cells, Cell Line, Tumor, Mitochondria (PMID 38006930)
- bisphenol A results in increased positive regulation of reactive oxygen species biosynthetic process, in Placenta, Cell Line (PMID 37944787)
- bisphenol A results in increased positive regulation of reactive oxygen species biosynthetic process, in Uterus, Cervix Uteri, Cell Line, Tumor (PMID 38555994)
- bisphenol A results in increased positive regulation of reactive oxygen species biosynthetic process, in Prostate, Epithelium, Cell Line, Transformed (PMID 38134982)
- bisphenol A results in increased positive regulation of reactive oxygen species biosynthetic process, in Ovary, Epithelial Cells, Cell Line, Tumor (PMID 39059691)
- [bisphenol A results in increased positive regulation of reactive oxygen species biosynthetic process] which results in increased abundance of Hydrogen Peroxide, in HCT116 Cells (PMID 30036487)
- [bisphenol A results in increased positive regulation of reactive oxygen species biosynthetic process] which results in increased abundance of Malondialdehyde, in Placenta, Cell Line (PMID 37944787)
- [bisphenol A results in increased positive regulation of reactive oxygen species biosynthetic process] which results in increased abundance of Reactive Oxygen Species, in Precursor Cells, B-Lymphoid, Cell Line, Tumor (PMID 32023790)
- Calcium deficiency inhibits the reaction [bisphenol A results in increased positive regulation of reactive oxygen species biosynthetic process], in Neutrophils, Cells, Cultured (PMID 30088793)
- capsazepine inhibits the reaction [bisphenol A results in increased positive regulation of reactive oxygen species biosynthetic process], in MCF-7 Cells (PMID 32040846)
- MYC protein promotes the reaction [bisphenol A results in increased positive regulation of reactive oxygen species biosynthetic process], in Mammary Glands, Human, Epithelial Cells, Cell Line (PMID 25933419)
- Sodium Selenite inhibits the reaction [bisphenol A results in increased positive regulation of reactive oxygen species biosynthetic process], in MCF-7 Cells (PMID 32040846)
- bisphenol A results in increased positive regulation of release of cytochrome c from mitochondria, in Retinal Pigment Epithelium, Cell Line (PMID 34664771)
- bisphenol A analog results in increased positive regulation of sequestering of triglyceride, in Hep G2 Cells (PMID 32763284)
- 4-(2-phenyl-5,7-bis(trifluoromethyl)pyrazolo(1,5-a)pyrimidin-3-yl)phenol inhibits the reaction [bisphenol A results in increased positive regulation of smoothened signaling pathway], in Adrenal Cortex, Cell Line, Tumor (PMID 29307715)
- bisphenol A results in increased positive regulation of smoothened signaling pathway, in Adrenal Cortex, Cell Line, Tumor (PMID 29307715)
- bisphenol A affects positive regulation of stem cell proliferation, in Prostate, Epithelial Cells, Cells, Cultured (PMID 30387366)
- bisphenol A results in increased positive regulation of stem cell proliferation, in Neural Stem Cells (PMID 35069845)
- [bisphenol A results in increased superoxide-generating NADPH oxidase activity] which results in increased positive regulation of superoxide anion generation, in Kidney Tubules, Proximal, Epithelial Cells, Cell Line (PMID 29214717)
- bisphenol A results in decreased positive regulation of superoxide dismutase activity, in Erythrocytes (PMID 28259788)
- [bisphenol A co-treated with CGB1 protein] results in increased positive regulation of testosterone secretion, in Ovary, Oocytes, Granulosa Cells (PMID 37084542)
- [FLG gene mutant form affects the susceptibility to bisphenol A] which results in increased positive regulation of testosterone secretion, in Serum (PMID 30245359)
- bisphenol A promotes the reaction [Triiodothyronine results in increased positive regulation of thyroid hormone mediated signaling pathway], in Pituitary Gland, Cell Line, Tumor (PMID 29146198)
- bisphenol A results in increased positive regulation of transforming growth factor beta receptor signaling pathway, in Neural Stem Cells (PMID 35069845)
- bisphenol A inhibits the reaction [FSHB protein results in increased progesterone biosynthetic process], in Granulosa Cells, Cells, Cultured (PMID 28859904)
- [bisphenol A co-treated with 2,4,5,2',4',5'-hexachlorobiphenyl co-treated with Benzo(a)pyrene co-treated with perfluorooctane sulfonic acid] affects progesterone metabolic process, in Granulosa Cells, Cell Line (PMID 34929288)
- [[bisphenol A co-treated with 2,4,5,2',4',5'-hexachlorobiphenyl co-treated with Benzo(a)pyrene co-treated with perfluorooctane sulfonic acid] affects progesterone metabolic process] which results in increased abundance of Progesterone, in Granulosa Cells, Cell Line (PMID 34929288)
- bisphenol A affects progesterone secretion, in Granulosa Cells, Cell Line, Tumor (PMID 33258555)
- bisphenol A affects progesterone secretion, in Granulosa Cells, Cells, Cultured (PMID 37182577)
- [bisphenol A affects progesterone secretion] which results in decreased secretion of Progesterone, in Granulosa Cells, Cell Line, Tumor (PMID 33258555)
- [bisphenol A affects progesterone secretion] which results in decreased secretion of Progesterone, in Granulosa Cells, Cells, Cultured (PMID 37182577)
- bisphenol A results in decreased progesterone secretion, in Luteal Cells (PMID 23672405)
- bisphenol A results in increased progesterone secretion, in Cumulus Cells, Cells, Cultured (PMID 31075703)
- afimoxifene inhibits the reaction [bisphenol A results in increased proline biosynthetic process], in MCF-7 Cells (PMID 27514991)
- bisphenol A results in increased proline biosynthetic process, in MCF-7 Cells (PMID 27514991)
- ESR1 protein promotes the reaction [bisphenol A results in increased proline biosynthetic process], in MCF-7 Cells (PMID 27514991)
- Fulvestrant inhibits the reaction [bisphenol A results in increased proline biosynthetic process], in MCF-7 Cells (PMID 27514991)
- bisphenol A results in decreased prostaglandin biosynthetic process, in Luteal Cells (PMID 23672405)
- Asian ginseng inhibits the reaction [[bisphenol A affects protein import into nucleus] which results in increased import of RELA protein], in A549 Cells (PMID 33437163)
- bisphenol A affects protein import into nucleus, in Nasopharynx, Cell Line, Tumor (PMID 32360864)
- bisphenol A affects protein import into nucleus, in A549 Cells (PMID 33437163)
- bisphenol A affects protein import into nucleus, in Spleen, B-Lymphocytes, Cell Line (PMID 37257343)
- [bisphenol A affects protein import into nucleus] which results in increased import of NFE2L2 protein, in Spleen, B-Lymphocytes, Cell Line (PMID 37257343)
- [bisphenol A affects protein import into nucleus] which results in increased import of RELA protein, in A549 Cells (PMID 33437163)
- [bisphenol A affects protein import into nucleus] which results in increased transport of CTNNB1 protein, in Nasopharynx, Cell Line, Tumor (PMID 32360864)
- 2-(7-(3,4-dimethoxyphenyl)imidazo(1,2-c)pyrimidin-5-ylamino)nicotinamide inhibits the reaction [bisphenol A results in increased protein lipidation], in Spleen, B-Lymphocytes, Cell Line (PMID 37257343)
- 3-methyladenine inhibits the reaction [bisphenol A results in increased protein lipidation], in Spleen, B-Lymphocytes, Cell Line (PMID 37257343)
- Ammonium Chloride inhibits the reaction [bisphenol A results in increased protein lipidation], in Spleen, B-Lymphocytes, Cell Line (PMID 37257343)
- bisphenol A results in increased protein lipidation, in Spleen, B-Lymphocytes, Cell Line (PMID 37257343)
- Hydroxychloroquine promotes the reaction [bisphenol A results in increased protein lipidation], in Spleen, B-Lymphocytes, Cell Line (PMID 37257343)
- NFE2L2 protein affects the reaction [bisphenol A results in increased protein lipidation], in Spleen, B-Lymphocytes, Cell Line (PMID 37257343)
- bisphenol A affects protein localization to kinetochore, in HeLa Cells, Kinetochores (PMID 30980863)
- [bisphenol A affects protein localization to kinetochore] which affects the localization of BUB1B protein, in HeLa Cells, Kinetochores (PMID 30980863)
- [bisphenol A affects protein localization to kinetochore] which affects the localization of MAD2L1 protein, in HeLa Cells, Kinetochores (PMID 30980863)
- [bisphenol A affects protein localization to kinetochore] which affects the localization of PLK1 protein, in HeLa Cells, Kinetochores (PMID 30980863)
- bisphenol A results in increased protein localization to mitochondrion, in Mitochondria (PMID 30615907)
- [bisphenol A results in increased protein localization to mitochondrion] which affects the localization of EGFR protein, in Mitochondria (PMID 30615907)
- ESR1 protein affects the reaction [[bisphenol A results in increased protein localization to mitochondrion] which affects the localization of EGFR protein], in Mitochondria (PMID 30615907)
- bisphenol A results in increased protein modification process, in Neurons, Cells, Cultured (PMID 30953815)
- bisphenol A results in increased protein nitrosylation, in Hepatocytes, Cell Line, Tumor (PMID 29960846)
- [bisphenol A results in increased protein nitrosylation] which results in increased expression of KEAP1 protein modified form, in Hepatocytes, Cell Line, Tumor (PMID 29960846)
- bisphenol A results in increased protein oxidation, in Erythrocytes (PMID 29079494)
- bisphenol A results in increased pyruvate biosynthetic process, in Ovary, Cell Line, Tumor (PMID 28709040)
- bisphenol A affects reactive nitrogen species metabolic process, in Hep G2 Cells (PMID 36336871)
- [bisphenol A affects reactive nitrogen species metabolic process] which results in increased abundance of 3-nitrotyrosine, in Hep G2 Cells (PMID 36336871)
- Acetylcysteine inhibits the reaction [bisphenol A results in increased reactive oxygen species biosynthetic process], in Hep G2 Cells (PMID 29128613)
- bisphenol A results in decreased reactive oxygen species biosynthetic process, in Colon, Goblet Cells, Cell Line, Tumor, Intracellular Space (PMID 30841469)
